Organism: Homo sapiens

Ligands in cell-cell communication lists:
GABA (made or released through SLC32A1+GAD1): listed by CellPhoneDB v5; Signaling by GABA; ligand-receptor
GABA (made or released through SLC32A1+GAD2): listed by CellPhoneDB v5; Signaling by GABA; ligand-receptor
GABA (made or released through SLC6A1+GAD1): listed by CellPhoneDB v5; Signaling by GABA; ligand-receptor
GABA (made or released through SLC6A1+GAD2): listed by CellPhoneDB v5; Signaling by GABA; ligand-receptor
GABA (made or released through SLC6A11+GAD1): listed by CellPhoneDB v5; Signaling by GABA; ligand-receptor
GABA (made or released through SLC6A11+GAD2): listed by CellPhoneDB v5; Signaling by GABA; ligand-receptor
GABA (made or released through SLC6A12+GAD1): listed by CellPhoneDB v5; Signaling by GABA; ligand-receptor
GABA (made or released through SLC6A12+GAD2): listed by CellPhoneDB v5; Signaling by GABA; ligand-receptor
GABA (made or released through SLC6A13+GAD1): listed by CellPhoneDB v5; Signaling by GABA; ligand-receptor
GABA (made or released through SLC6A13+GAD2): listed by CellPhoneDB v5; Signaling by GABA; ligand-receptor
GABA (made or released through SLC6A6+GAD1): listed by CellPhoneDB v5; Signaling by GABA; ligand-receptor
GABA (made or released through SLC6A6+GAD2): listed by CellPhoneDB v5; Signaling by GABA; ligand-receptor
GABA (made or released through SLC6A8+GAD1): listed by CellPhoneDB v5; Signaling by GABA; ligand-receptor
GABA (made or released through SLC6A8+GAD2): listed by CellPhoneDB v5; Signaling by GABA; ligand-receptor
GAD1+SLC32A1: listed by OmniPath ligrecextra; PMID 23038269, 34417930
GAD1+SLC6A1: listed by OmniPath ligrecextra; PMID 23038269, 34417930
GAD1+SLC6A11: listed by OmniPath ligrecextra; PMID 23038269, 34417930
GAD1+SLC6A12: listed by OmniPath ligrecextra; PMID 23038269, 34417930
GAD1+SLC6A13: listed by OmniPath ligrecextra; PMID 23038269, 34417930
GAD1+SLC6A6: listed by OmniPath ligrecextra; PMID 23038269, 34417930
GAD1+SLC6A8: listed by OmniPath ligrecextra; PMID 23038269, 34417930
GAD2+SLC32A1: listed by OmniPath ligrecextra; PMID 23038269, 34417930
GAD2+SLC6A1: listed by OmniPath ligrecextra; PMID 23038269, 34417930
GAD2+SLC6A11: listed by OmniPath ligrecextra; PMID 23038269, 34417930
GAD2+SLC6A12: listed by OmniPath ligrecextra; PMID 23038269, 34417930
GAD2+SLC6A13: listed by OmniPath ligrecextra; PMID 23038269, 34417930
GAD2+SLC6A6: listed by OmniPath ligrecextra; PMID 23038269, 34417930
GAD2+SLC6A8: listed by OmniPath ligrecextra; PMID 23038269, 34417930
SLC32A1+GAD1: listed by CellChatDB v2; GABA-A signalling; non-protein signaling; PMID 34417930, 23038269
SLC32A1+GAD2: listed by CellChatDB v2; GABA-A signalling; non-protein signaling; PMID 34417930, 23038269
SLC6A1+GAD1: listed by CellChatDB v2; GABA-A signalling; non-protein signaling; PMID 34417930, 23038269
SLC6A1+GAD2: listed by CellChatDB v2; GABA-A signalling; non-protein signaling; PMID 34417930, 23038269
SLC6A11+GAD1: listed by CellChatDB v2; GABA-A signalling; non-protein signaling; PMID 34417930, 23038269
SLC6A11+GAD2: listed by CellChatDB v2; GABA-A signalling; non-protein signaling; PMID 34417930, 23038269
SLC6A12+GAD1: listed by CellChatDB v2; GABA-A signalling; non-protein signaling; PMID 34417930, 23038269
SLC6A12+GAD2: listed by CellChatDB v2; GABA-A signalling; non-protein signaling; PMID 34417930, 23038269
SLC6A13+GAD1: listed by CellChatDB v2; GABA-A signalling; non-protein signaling; PMID 34417930, 23038269
SLC6A13+GAD2: listed by CellChatDB v2; GABA-A signalling; non-protein signaling; PMID 34417930, 23038269
SLC6A6+GAD1: listed by CellChatDB v2; GABA-A signalling; non-protein signaling; PMID 34417930, 23038269
SLC6A6+GAD2: listed by CellChatDB v2; GABA-A signalling; non-protein signaling; PMID 34417930, 23038269
SLC6A8+GAD1: listed by CellChatDB v2; GABA-A signalling; non-protein signaling; PMID 34417930, 23038269
SLC6A8+GAD2: listed by CellChatDB v2; GABA-A signalling; non-protein signaling; PMID 34417930, 23038269

Receptor: GABRA3+GABRB3+GABRG2